MNXR168395: [ribosomal protein bS18]-alanine N-acetyltransferase

Reaction: N-terminal L-alanyl-[ribosomal protein bS18] + acetyl-CoA = N-terminal N(alpha)-acetyl-L-alanyl-[ribosomal protein bS18] + CoA
Not balanced or not checked.
EC numbers: 2.3.1.266 ([ribosomal protein bS18]-alanine N-acetyltransferase)

The same reaction in each source database:
- Rhea 43756: N-terminal L-alanyl-[ribosomal protein bS18] + acetyl-CoA = N-terminal N(alpha)-acetyl-L-alanyl-[ribosomal protein bS18] + CoA + H(+)
